Metabolic Reprogramming in Kidney Cancer
Metabolic Reprogramming in Kidney Cancer. Robert H. Weiss. Semin Nephrol. 2018 Mar;38(2):175-182. PMC6009840, F1

Glycolysis can be inhibited using inhibitors for hexokinase (HK), the hypoxia-inducible factor α (HIF-α) such as PT2385, Lactate dehydrogenase (LDH-A). Glycolysis can also be inhibited by activators of pyruvate dehydrogenase kinase-1 (PDK-1), which inhibits pyruvate dehydrogenase (PDH). Fatty acid oxidation can be inhibited using peroxisome proliferator-activated receptor (PPARα) antagonist (GW-6471). Also fatty acid synthesis can be inhibited using the fatty acid synthase (FASN) inhibitor TVB-2640. In ccRCC, upregulation of tryptophan metabolism results in increased production of the immunosuppressive metabolites kynuernine and quinolinate. This pathway can be inhibited using the indoleamine 2,3-dioxygenase (IDO) inhibitor epacadostat. Glutamine metabolism can be inhibited using the glutaminase (GLS) inhibitor CB-839. α–KG is α–ketoglutarate. Glutamine is also feeding glutathione (GSH) pathway. Inhibitors of glutathione peroxidase (GPX1) and inhibitors of NADPH such as KPT-9274 and FK866 will stop changing GSH to GSSG. This reaction is responsible for scavenging reactive oxygen species (ROS) in the cell. Arginine is synthesized from citrulline in two steps of the urea cycle using the enzymes argininosuccinate synthase-1 (ASS1), and argininosuccinate lyase (ASL). As ASS1 levels are markedly decreased in all grades of ccRCC, the tumour cells are dependent on extracellular sources of arginine for their survival. Extracellular arginine can be depleted using the pegylated form of arginine deaminase enzyme (ADI-PEG20). ASL inhibitors can also be used for targeted therapy of ccRCC.

Candidate Homo sapiens genes, from OCR of the figure and alias matching: ACY1, FASN, LDHA, GLS, PDK1, GPX1, ASL, ASS1
Candidate Mus musculus genes, from OCR of the figure and alias matching: Hk, Acy1, Fasn, Ldha, Gls, Pdk1, Gpx1, Asl, Ass1
